Organism: Salmonella enteritidis PT4 (strain P125109)

Sub-pathway: D-glycero-alpha-D-manno-heptose 7-phosphate and D-glycero-beta-D-manno-heptose 7-phosphate from sedoheptulose 7-phosphate
Step 1 of 1: Phosphoheptose isomerase, gene gmhA (SEN0293), UniProt B5R470, EC 5.3.1.28
  2 D-sedoheptulose 7-phosphate = D-glycero-alpha-D-manno-heptose 7-phosphate + D-glycero-beta-D-manno-heptose 7-phosphate [RHEA:27489]
  Cofactors: Zn(2+)
  Location: Cytoplasm
  Function: Catalyzes the isomerization of sedoheptulose 7-phosphate in D-glycero-D-manno-heptose 7-phosphate.
  Evidence for the pathway: by sequence model

Pathway: D-glycero-D-manno-heptose 7-phosphate biosynthesis (carbohydrate biosynthesis) in Salmonella enteritidis PT4 (strain P125109).
